(CHRNA3:CHRNB2)2:CHRNA5 nAChR activated by nicotine. (Human)
GO-CAM causal activity model. Organism: Homo sapiens.
Gene products: CHRNA3, CHRNA5, CHRNB2

Activities:
1. acetylcholine-gated monoatomic cation-selective channel activity, enabled by acetylcholine-gated channel complex (made of CHRNA3, CHRNA5, CHRNB2) [direct assay: PMID 20881005]
   calcium(2+) (located in extracellular region) => calcium(2+) (located in cytoplasm) [PMID 20881005]
   occurs in: presynaptic membrane [PMID 20881005]
   part of: acetylcholine receptor signaling pathway [PMID 20881005]
   small-molecule activator (+): nicotine